CIN activates cGAS-STING signaling
The multifaceted role of chromosomal instability in cancer and its microenvironment. Samuel F. Bakhoum, et al. Cell. 2018 Sep 6;174(6):1347-1360. PMC6136429, F3

Chromosome segregation errors lead to the formation of micronuclei, which often rupture in S-phase exposing double-stranded DNA (dsDNA) to the cytosol. The presence of cytosolic dsDNA activates the anti-viral cGAS-STING pathway which in normal cells promotes type I interferon production (A). Chromosomally unstable cancer cells however largely suppress type I interferon signaling through multiple mechanisms, yet they maintain the ability to exhibit alternative inflammatory STING-dependent signaling such as NF-κB (B). Chronic NF-κB activation has been shown to mediate the senescence-associated secretory phenotype (SASP) as well as cellular migration and metastasis.

Automatic matches of the figure's words to Homo sapiens gene names (unchecked): CSF1R, TRAF2, TRAF3, CGAS, RELA, TBK1, IRF3, RELB, CAT
